MNXR177332: RXN-8837.c

Reaction: NADH + 3 H(+) + (2E,4E)-2-amino-5-chlorohexa-2,4-dienedioate = NAD(+) + 2-amino-5-chloromuconate 6-semialdehyde + H2O
Mass and charge balanced.
Compounds:
- NADH (MNXM10; chebi:57945), C21H27N7O14P2, charge -2, SMILES NC(=O)C1=CN([C@@H]2O[C@H](COP(=O)([O-])OP(=O)([O-])OC[C@H]3O[C@@H](N4C=NC5=C4N=CN=C5N)[C@H](O)[C@@H]3O)[C@@H](O)[C@H]2O)C=CC1
- H(+) (MNXM1; mnx:PROTON), H, charge 1, SMILES [H+]
- (2E,4E)-2-amino-5-chlorohexa-2,4-dienedioate (MNXM9790; metacycM:CPD-9160), C6H4ClNO4, charge -2, SMILES N/C(=C/C=C(/Cl)C(=O)[O-])C(=O)[O-]
- NAD(+) (MNXM8; chebi:57540), C21H26N7O14P2, charge -1, SMILES NC(=O)C1=CC=C[N+]([C@@H]2O[C@H](COP(=O)([O-])OP(=O)([O-])OC[C@H]3O[C@@H](N4C=NC5=C4N=CN=C5N)[C@H](O)[C@@H]3O)[C@@H](O)[C@H]2O)=C1
- 2-amino-5-chloromuconate 6-semialdehyde (MNXM9791; chebi:75057), C6H6ClNO3, charge 0, SMILES [NH3+]/C(=C/C=C(/Cl)C=O)C(=O)[O-]
- H2O (WATER; mnx:WATER), H2O, charge 0, SMILES [H]O[H]

The same reaction in each source database:
- ModelSEED rxn25184 (RXN-8837.c): H2O + NAD + 2-amino-5-chloromuconate semialdehyde = NADH + 2 H+ + 2-amino-5-chloromuconate
